RMDN2 (Homo sapiens): relations recorded in Comparative Toxicogenomics Database
Gene-to-gene relations here were derived automatically, often by joining two papers through a shared chemical. They need not mean that one gene acts on the other.

RMDN2 has its expression controlled by INS [PMID 28628672].
RMDN2 is affected by 17beta-estradiol [PMID 19167446]; 2,3,7,8-tetrachlorodibenzodioxine [PMID 19770486, 30096437]; 3-isobutyl-1-methyl-7H-xanthine [PMID 28628672]; Aflatoxin B2 alpha [PMID 30157460]; Arsenic Trioxide [PMID 26705709]; CGP 52608 [PMID 28238834]; Enterolactone [PMID 19167446]; FR900359 [PMID 37730182]; N(alpha)-methyl-L-tryptophan [PMID 31054353]; aflatoxin B1 [PMID 27153756]; aflatoxin M1 [PMID 30928695]; all-trans-retinoic acid [PMID 33167477]; aristolochic acid A [PMID 33212167]; benzo[a]pyrene [PMID 26238291]; bisphenol A [PMID 20170705, 25181051, 28505145, 28628672, 31601247]; copper(II) sulfate [PMID 19549813]; coumestrol [PMID 19167446]; cyclosporin A [PMID 25562108]; dexamethasone [PMID 28628672]; disodium selenite [PMID 18175754]; fulvestrant [PMID 31601247]; hydrogen peroxide [PMID 20044591]; indometacin [PMID 28628672]; lead(0) [PMID 19921347]; paracetamol [PMID 29067470].
RMDN2 is affected by perfluorooctane-1-sulfonic acid [PMID 27153767].
RMDN2 is in a complex with RORA.